MNXR108215: 3alpha,7alpha,12alpha-trihydroxy-5beta-cholestan-26-al:NAD+ 26-oxidoreductase

Reaction: NADH (MNXM10) + 2 H(+) (MNXM1) + (25R)-3alpha,7alpha,12alpha-trihydroxy-5beta-cholestan-26-oate (MNXM730275) = (25R)-3alpha,7alpha,12alpha-trihydroxy-5beta-cholestan-26-al (MNXM730282) + NAD(+) (MNXM8) + H2O (WATER)
Mass and charge balanced.
Compounds:
- NADH (MNXM10; chebi:57945), C21H27N7O14P2, charge -2, SMILES NC(=O)C1=CN([C@@H]2O[C@H](COP(=O)([O-])OP(=O)([O-])OC[C@H]3O[C@@H](N4C=NC5=C4N=CN=C5N)[C@H](O)[C@@H]3O)[C@@H](O)[C@H]2O)C=CC1
- H(+) (MNXM1; mnx:PROTON), H, charge 1, SMILES [H+]
- (25R)-3alpha,7alpha,12alpha-trihydroxy-5beta-cholestan-26-oate (MNXM730275; chebi:58734), C27H45O5, charge -1, SMILES C[C@H](CCC[C@@H](C)[C@H]1CC[C@H]2[C@@H]3[C@H](O)C[C@@H]4C[C@H](O)CC[C@]4(C)[C@H]3C[C@H](O)[C@]12C)C(=O)[O-]
- (25R)-3alpha,7alpha,12alpha-trihydroxy-5beta-cholestan-26-al (MNXM730282; chebi:48940), C27H46O4, charge 0, SMILES C[C@H](CCC[C@@H](C)C=O)[C@H]1CC[C@H]2[C@@H]3[C@H](O)C[C@@H]4C[C@H](O)CC[C@]4(C)[C@H]3C[C@H](O)[C@]12C
- NAD(+) (MNXM8; chebi:57540), C21H26N7O14P2, charge -1, SMILES NC(=O)C1=CC=C[N+]([C@@H]2O[C@H](COP(=O)([O-])OP(=O)([O-])OC[C@H]3O[C@@H](N4C=NC5=C4N=CN=C5N)[C@H](O)[C@@H]3O)[C@@H](O)[C@H]2O)=C1
- H2O (WATER; mnx:WATER), H2O, charge 0, SMILES [H]O[H]
EC numbers: 1.2.1.40 (Deleted entry)

The same reaction in each source database:
- KEGG R03506 (3alpha,7alpha,12alpha-trihydroxy-5beta-cholestan-26-al:NAD+ 26-oxidoreductase): 3alpha,7alpha,12alpha-Trihydroxy-5beta-cholestan-26-al + NAD+ + H2O <=> 3alpha,7alpha,12alpha-Trihydroxy-5beta-cholestanoate + NADH + H+
- ModelSEED rxn02505 (3alpha,7alpha,12alpha-Trihydroxy-5beta-cholestan-26-al:NAD+ 26-oxidoreductase; (25R)-3alpha,7alpha,12alpha-trihydroxy-5beta-cholestan-26-al:NAD+ 26-oxidoreductase; 26-oxidoreductase; 3alpha,7alpha,12alpha-Trihydroxy-5beta-cholestan-26-al:NAD+; 3alpha,7alpha,12alpha-trihydroxy-5beta-cholestan-26-al dehydrogenase; 3alpha,7alpha,12alpha-trihydroxy-5beta-cholestan-26-al:NAD+ 26-oxidoreductase; 3alpha,7alpha,12alpha-trihydroxycholestan-26-al 26-oxidoreductase; R03506; THAL-NAD oxidoreductase; cholestanetriol-26-al 26-dehydrogenase; trihydroxydeoxycoprostanal dehydrogenase): H2O + NAD + 3alpha,7alpha,12alpha-Trihydroxy-5beta-cholestan-26-al = NADH + 2 H+ + 3alpha,7alpha,12alpha-Trihydroxy-5beta-cholestanate
- VMH RE3346C: 2 h + Nicotinamide adenine dinucleotide - reduced + 3alpha,7alpha,12alpha-Trihydroxy-5beta-cholestanoate => Water + Nicotinamide adenine dinucleotide + 3alpha,7alpha,12alpha-trihydroxy-5beta-cholestan-27-al
- VMH RE3346M: 2 h + Nicotinamide adenine dinucleotide - reduced + 3alpha,7alpha,12alpha-Trihydroxy-5beta-cholestanoate => Water + Nicotinamide adenine dinucleotide + 3alpha,7alpha,12alpha-trihydroxy-5beta-cholestan-27-al
- VMH RE3346R: 2 h + Nicotinamide adenine dinucleotide - reduced + 3alpha,7alpha,12alpha-Trihydroxy-5beta-cholestanoate => Water + Nicotinamide adenine dinucleotide + 3alpha,7alpha,12alpha-trihydroxy-5beta-cholestan-27-al
- VMH r0625: Water + Nicotinamide adenine dinucleotide + 3alpha,7alpha,12alpha-trihydroxy-5beta-cholestan-26-al => 2 h + Nicotinamide adenine dinucleotide - reduced + 3alpha,7alpha,12alpha-Trihydroxy-5beta-cholestanoate
